Ligand: SFRP5
Organism: Homo sapiens
Protein name: Secreted frizzled-related protein 5

Receptors in cell-cell communication lists:
MYOC (Myocilin): listed by Cellinker (via LIANA)
WNT1 (Proto-oncogene Wnt-1): listed by OmniPath ligrecextra; inhibition
WNT10A (Protein Wnt-10a): listed by OmniPath ligrecextra; inhibition
WNT10B (Protein Wnt-10b): listed by OmniPath ligrecextra; inhibition
WNT16 (Protein Wnt-16): listed by OmniPath ligrecextra; inhibition
WNT2 (Protein Wnt-2): listed by OmniPath ligrecextra; inhibition
WNT2B (Protein Wnt-2b): listed by OmniPath ligrecextra; inhibition
WNT3 (Proto-oncogene Wnt-3): listed by OmniPath ligrecextra; inhibition
WNT3A (Protein Wnt-3a): listed by OmniPath ligrecextra; inhibition
WNT4 (Protein Wnt-4): listed by OmniPath ligrecextra; inhibition
WNT6 (Protein Wnt-6): listed by OmniPath ligrecextra; inhibition
WNT7A (Protein Wnt-7a): listed by OmniPath ligrecextra; inhibition
WNT7B (Protein Wnt-7b): listed by OmniPath ligrecextra; inhibition
WNT8A (Protein Wnt-8a): listed by OmniPath ligrecextra; inhibition
WNT8B (Protein Wnt-8b): listed by OmniPath ligrecextra; inhibition
WNT9A (Protein Wnt-9a): listed by OmniPath ligrecextra; inhibition
WNT9B (Protein Wnt-9b): listed by OmniPath ligrecextra; inhibition